Reaction: hydrogencarbonate (MNXM1094693) [side 1] + 2,4-dinitrophenyl-S-glutathione (MNXM1101886) [side 1] + dopamine (MNXM205) [side 2] = hydrogencarbonate (MNXM1094693) [side 2] + 2,4-dinitrophenyl-S-glutathione (MNXM1101886) [side 2] + dopamine (MNXM205) [side 1]
Mass and charge balanced. Transport between compartments.
Compounds:
- hydrogencarbonate (MNXM1094693; chebi:17544), CHO3, charge -1, SMILES [H]OC(=O)[O-]
- 2,4-dinitrophenyl-S-glutathione (MNXM1101886; chebi:133977), C16H18N5O10S, charge -1, SMILES [NH3+][C@@H](CCC(=O)N[C@@H](CSC1=C([N+](=O)[O-])C=C([N+](=O)[O-])C=C1)C(=O)NCC(=O)[O-])C(=O)[O-]
- dopamine (MNXM205; chebi:59905), C8H12NO2, charge 1, SMILES [NH3+]CCC1=CC=C(O)C(O)=C1

The same reaction in each source database:
- BiGG: Bicarbonate [cytosol] + Dopamine [extracellular] + S-glutathionyl-2-4-dinitrobenzene [cytosol] = Bicarbonate [extracellular] + Dopamine [cytosol] + S-glutathionyl-2-4-dinitrobenzene [extracellular]
- VMH: Bicarbonate [extracellular] + Dopamine [cytosol] + 1-(S-Glutathionyl)-2,4-Dinitrobenzene [extracellular] => Bicarbonate [cytosol] + Dopamine [extracellular] + 1-(S-Glutathionyl)-2,4-Dinitrobenzene [cytosol]

Names: Resistance-Nodulation-Cell Division (RND)
EC numbers: 2.A.60.1.14
Source identifiers: BiGG r2495, VMH r2495
MetaNetX MNXR106310
